# hsa-miR-5010-3p

Organism: Homo sapiens
Source: DIANA-TarBase

Experimentally supported targets (212):
ACAA2, ACIN1, ACTR6, ADAM9, AFF4, AK6, AMD1, AMER1, ANKHD1-EIF4EBP3, ARID4B, ARPP19, ASCC3, ASH1L, ATL3, ATM, ATRX, B2M, BIRC5, BLTP3A, BOD1L1, BTBD3, BTG2, CALM1, CAND1, CASP3,
CBFB, CBR4, CCAR1, CCDC6, CCNT2, CCT2, CCT5, CD68, CDC27, CDC42, CDK14, CELA3B, CERS2, CGGBP1, CHGB, CPNE3, CRK, CROT, CWC22, CYLD, CYP1B1, CYTIP, DCTN5, DDX3X, DENND4A,
DENND4C, DHX9, DNAJB14, DNMBP, DYM, DYRK1A, EIF2D, ELMO1, EPS15, FLVCR1, FOXJ3, G2E3, GLTP, GPATCH3, GPD2, HIPK2, HNRNPC, HOOK1, HPS3, HSPD1, IBTK, IGIP, IPO8, ISYNA1, JUN,
KCNJ6, KDM6A, KMT2A, KPNB1, LHFPL2, LIMD1, LIPA, LPP, LSM5, M6PR, MAP3K1, MAP4, MAPK1, MAPK6, MDM2, MED28, MEGF9, MEX3C, MKI67, MOB1A, MRPS2, MTA3, MTERF3, MYEF2, MYO5B,
NAXD, NBEA, NBR1, NDUFA10, NETO2, NHLH2, NPTN, NSMAF, NUFIP2, OGT, ONECUT2, PAFAH1B1, PALM2AKAP2, PARD6B, PCGF3, PDE12, PEG10, PHIP, PIM2, PIP4K2A, PITRM1, PKN2, PLAA, PLBD2, PLOD2,
POLR1D, PPTC7, PRPF40A, PRRC2C, PTEN, PTPN4, PUS7L, R3HDM1, RAB14, RAB9A, RAD54B, RAPGEF2, RASSF2, RBAK, RBBP6, RBM12B, RBPJ, REEP3, RETREG1, RGS1, RIC1, RNF20, RPA2, RPS6KA3, RRAGD,
SACS, SAMD8, SCAMP1, SEC24A, SETD2, SF3B3, SFXN4, SIK2, SLAIN2, SLC15A4, SLC16A9, SLC7A11, SLC9B1, SMARCA1, SNAP29, SNX13, SOX9, SPOPL, SPPL2A, SRSF3, STRBP, STYX, SYNRG, TACC1, TAF4B,
TASOR2, TFRC, THUMPD3, TIFA, TIPARP, TM9SF1, TM9SF2, TMEM184C, TMEM223, TMEM266, TMEM68, TNRC6A, TOP1, TRIB1, TRUB1, TSC22D1, UBQLN2, USF3, UTP23, VGLL4, WARS1, WDR11, WDR36, WSB1, XPO1,
YWHAZ, ZBTB10, ZBTB38, ZDHHC21, ZNF121, ZNF138, ZNF254, ZNF264, ZNF292, ZNF43, ZNF518A, ZWILCH
